Organism: Citrobacter koseri ATCC BAA-895
Source: RegPrecise 3
Regulator type: Transcription factor
Size: 1 genes in 1 operons
Method: comparative genomics reconstruction; positions are relative to the first gene's start codon

Regulated operons:
- yjiS. Site: TACAGAA-(17)-TTCAGAT-(13)-ATCTGTA-(23)-ATCTGTA at -83 (score 16). Genes: yjiS (CKO_03449): putative cytoplasmic protein of unknown function DUF1127.

Regulon: YjiR regulon
Regulator family: GntR/MocR
Regulator locus tag: CKO_03450
Regulog: YjiR - Enterobacteriales
